Reaction: 2 NAD+ + Coenzyme A + (S)-Mevalonate <-> 2 NADH + H+ + 3-Hydroxy-3-methylglutaryl-CoA (SABIO-RK)